Pycnogenol on the browning of white adipose tissue
Pycnogenol® Induces Browning of White Adipose Tissue through the PKA Signaling Pathway in Apolipoprotein E-Deficient Mice. Huiying Cong, et al. J Diabetes Res. 2018;2018:9713259. PMC5822826, F6

The likely mechanism underlying the effect of PYC on the browning of WAT. PYC may stimulate UCP1 expression through the PKA-p38 MAPK-PGC1α pathway and the PKA-HSL pathway.

Automatic matches of the figure's words to Homo sapiens gene names (unchecked): MAPK10, MAPK12, MAPK14, MAPK9, MAPK8, MAPK11, MAPK3, PRKAR2A, LIPE, MAPK13, PRKAR1B, PRKAR2B, UCP1, MAPK1, PRKACB, PRKAR1A, PRKACA, PRKACG
